A compound

Properties:
- Formula: C10H14N4O2
- Exact mass: 222.1117
- Mol weight: 222.24

The compound described above: IBMX
KEGG compound C13708
Also called: 3-Isobutyl-1-methyxanthine

Cross-references:
- CAS: 28822-58-4
- PubChem: 586297
- ChEBI: 34795
- PDB-CCD: IBM[PDBj]
- NIKKAJI: J107.263C
